Target: KCNJ13
Organism: Homo sapiens
Identifier: O60928
Protein name: Inward rectifier potassium channel 13

Regulation collected from pathway and interaction resources:
1. PRKACA (cAMP-dependent protein kinase catalytic subunit alpha) activates KCNJ13 [PhosphoSite, SIGNOR, iPTMnet; PMID 18976636]
2. PRKCA (Protein kinase C alpha type) inhibits KCNJ13 [PhosphoSite, SIGNOR, iPTMnet; PMID 18976636]
3. Phosphorylation at Ser201 by PRKCA [PhosphoSite, SIGNOR; PMID 18976636]
4. Phosphorylation at Ser287 by PRKACA [PhosphoSite, SIGNOR; PMID 18976636]

Intercellular roles and location: ion channel, peripheral, plasma membrane, receptor, transmembrane, transporter